Spore wall maturation protein DIT1 (DIT1, YDR403W, UniProt P21623)

Organism: Saccharomyces cerevisiae S288C
General function: Secondary metabolites biosynthesis, transport and catabolism
Specific function: Involved in spore wall maturation. Catalyzes a two step reaction that leads to the LL-dityrosine containing precursor of the spore wall

Metabolites:
L-Tyrosine; 5,6,7,8-Tetrahydrofolic acid; 10-Formyltetrahydrofolic acid; N-Formyl-L-tyrosine; hydron

References:
PMID 2249774, PMID 9169867, PMID 8183942